Candidate Homo sapiens genes, from OCR of the figure and alias matching: MAS1, FOXG1, GAL, GALP, DHX9

Caption: Reconstitution of triterpene biosynthetic pathways of select horticultural trees. The common triterpene pathway in L. speciosa, T. arjuna, B. forficata, O. europaea, M. domestica, and Q. saponaria are shown in red; the violet represents M. domestica and B. forficata and green represent Q. saponaria. Abbreviations: QA, quillaic acid; QA-mono, 3-O-{β-D-glucopyranosiduronic acid}-QA; QA-di, 3-O-{β-D-galactopyranosyl-(1 → 2)-β-D-glucopyranosiduronicacid}-QA; QA-TriX, 3-O-{β-D-xylopyranosyl-(1 → 3)-[β-D-galactopyranosyl-(1 → 2)]-β-D-glucopyranosiduronicacid}-QA and QA-TriR, 3-O-{α-L-rhamnopyranosyl-(1 → 3)-[β-D-galactopyranosyl-(1 → 2)]-β-D-glucopyranosiduronic acid}-QA
Paper: Recent trends in the elucidation of complex triterpene biosynthetic pathways in horticultural trees. Sandeep Dinday, et al. Hortic Res. 2025 Jan;12(1). PMC11718399, F3
Pathway figure: Reconstitution of triterpene biosynthetic pathways of select horticultural trees
